Regulon: IolR2 regulon
Species: Geobacillus kaustophilus HTA426
Database: RegPrecise 3
Biological process: Inositol utilization
Regulator family: LacI
Regulator locus tag: GK2115
Regulog: IolR2 - Bacillales
Regulator type: Transcription factor
Regulation mode: repressor
Size: 5 genes in 1 operons
Method: comparative genomics reconstruction; positions are relative to the first gene's start codon

Regulated operons:
Operon iolR2-GK2114-GK2113-GK2112-GK2111
  Sites: GATGTAATCGATTACATC at -92 (score 5.6); TATGTAATCGATTACATA at -37 (score 6.3)
  iolR2 (GK2115): Transcriptional regulator of inositol utilization
  GK2114: Predicted inositol derivative dehydrogenase
  GK2113: Hypotetical protein
  GK2112: Predicted inositol derivative dehydrogenase
  GK2111: Predicted inosose isomerase (EC 5.3.99.-)
